Reaction: Cytoplasmic O antigen group O:54 partial repeat unit (1) on undecaprenyl diphosphate carrier + UDP = UDP-N-acetyl-alpha-D-mannosaminouronate + Undecaprenyl diphospho N-acetyl-glucosamine
Not balanced or not checked.

The same reaction in each source database:
- BiGG: UDP C9H11N2O12P2 + Cytoplasmic O antigen group O:54 partial repeat unit (1) on undecaprenyl diphosphate carrier = UDP-N-acetyl-D-mannosaminouronate + Undecaprenyl diphospho N-acetyl-glucosamine

Names: Lumped glycosyltransferase reactions group O:54: galactosyltransferase, glucosyltransferase, acetylgalactosyltransferase, acetyl-quinovosaminyltransferase

Source identifiers: BiGG GTOA54I
MetaNetX MNXR157968
